ZSWIM6
Organism: Homo sapiens
Identifier: Q9HCJ5
Protein name: Zinc finger SWIM domain-containing protein 6

Regulation collected from pathway and interaction resources:
AR (Androgen receptor) regulates transcription of ZSWIM6 [HTRIdb; PMID 20610535]

Intercellular roles and location: intracellular